# B2m
Organism: Mus musculus
Protein name: Beta-2-microglobulin

Receptors in cell-cell communication lists:
Hfe (Hereditary hemochromatosis protein homolog): listed by Baccin 2020, Cain 2020, ConnectomeDB2025, LIANA mouse consensus, OmniPath ligrecextra, Skelly 2018; inferred from the human pair; secreted ligand; curators' verdict: incorrect; PMID 39128984, 10791995, 20618438, 9546397, 33961781, 10638746, 15965644, 17145710
Cd247 (T-cell surface glycoprotein CD3 zeta chain): listed by Cain 2020, LIANA mouse consensus, OmniPath ligrecextra, Skelly 2018; PMID 32196115
Cd3d (T-cell surface glycoprotein CD3 delta chain): listed by Cain 2020, LIANA mouse consensus, OmniPath ligrecextra, Skelly 2018; PMID 32196115
Cd3g (T-cell surface glycoprotein CD3 gamma chain): listed by Cain 2020, LIANA mouse consensus, OmniPath ligrecextra, Skelly 2018; PMID 32196115
Klrd1 (Natural killer cells antigen CD94): listed by Cain 2020, LIANA mouse consensus, OmniPath ligrecextra, Skelly 2018; PMID 32196115, 18083576, 18448674
Tfrc (Transferrin receptor protein 1): listed by Cain 2020, LIANA mouse consensus, OmniPath ligrecextra, Skelly 2018; PMID 32196115, 17145710, 10638746, 20133674
Klrc1: listed by Cain 2020, LIANA mouse consensus
Pirb (Paired immunoglobulin-like receptor B): listed by Baccin 2020, OmniPath ligrecextra; secreted ligand; curators' verdict: incorrect; PMID 32196115, 17056715, 12897781
A0A0N4SV83: listed by OmniPath ligrecextra; PMID 32196115, 18083576, 18448674
H2-M3: listed by Baccin 2020; secreted ligand; curators' verdict: incorrect; PMID 11169396
Kir3dl1 (Killer cell immunoglobulin-like receptor 3DL1): listed by Cain 2020
O19441: listed by OmniPath ligrecextra; PMID 11169396, 28636952, 33961781, 20483783
Q31093: listed by OmniPath ligrecextra; PMID 11169396, 28636952, 33961781, 20483783
Q4KN81: listed by OmniPath ligrecextra; PMID 11169396, 28636952, 33961781, 20483783
Q673W2: listed by OmniPath ligrecextra; PMID 32404419, 27045007, 28218747, 33441440, 24563253, 22020283, 32196115
Q673W4: listed by OmniPath ligrecextra; PMID 32404419, 27045007, 28218747, 33441440, 24563253, 22020283, 32196115
Q9WTJ9: listed by OmniPath ligrecextra; PMID 32196115, 18083576, 18448674
Q9WU32: listed by OmniPath ligrecextra; PMID 32196115, 18083576, 18448674